Relations of Homo sapiens LIN9 in Comparative Toxicogenomics Database, through Pathway Commons
This database curates links between chemicals and genes. Its gene-to-gene pairs are inferred by rule, often only because both genes are linked to the same chemical, so the cited papers may not show a direct effect.

LIN9 has its state changed by AQP7 [PMID 11972053, 32406909]; AQP9 [PMID 11972053, 19341753, 32406909]; AS3MT [PMID 28537708, 32406909]; CTSL [PMID 23968587, 32406909]; GSTO1 [PMID 16930657, 32406909]; PNP [PMID 12928150, 19248796, 32406909]; SLCO1B1 [PMID 16479312, 32406909].
LIN9 is affected by (-)-epigallocatechin 3-gallate [PMID 22079256]; 2,3,7,8-tetrachlorodibenzodioxine [PMID 22574217]; 2-palmitoylglycerol [PMID 37199045]; Aflatoxin B2 alpha [PMID 30157460]; FR900359 [PMID 37730182]; all-trans-retinoic acid [PMID 33167477]; aristolochic acid A [PMID 33212167]; arsenite(3-) [PMID 32406909]; atrazine [PMID 22378314]; benzo[a]pyrene [PMID 27901495]; bisphenol A [PMID 31601247]; caffeine [PMID 35688186]; calcitriol [PMID 21592394]; cisplatin [PMID 27594783]; coumarin [PMID 35688186]; dicrotophos [PMID 28302478]; ethanol [PMID 28986285]; lead(0) [PMID 28903495]; lucanthone [PMID 21148553]; potassium chromate [PMID 22079256]; propanal [PMID 26079696]; sunitinib [PMID 31533062]; testosterone [PMID 21592394]; thimerosal [PMID 27188386]; urethane [PMID 28818685].
LIN9 is affected by valproic acid [PMID 23179753, 25979313, 27188386, 28001369].
LIN9 is in a complex with G3BP1.